Regulon: Sauraur_010100008800 regulon
Organism: Staphylococcus aureus subsp. aureus USA300_TCH1516
Source: Abasy Atlas

Targets (90):
- USA300HOU_1350, response regulator
- USA300HOU_0622, staphylococcal accessory regulator A
- Sauraur_010100013603, transcriptional regulator TcaR
- Sauraur_010100013918, possible staphylococcal accessory protein X
- Sauraur_010100004132, alpha-hemolysin
- Sauraur_010100010256, transcriptional regulator, MarR family protein
- norB (USA300HOU_1373), major facilitator transporter
- Sauraur_010100010521, hypothetical protein
- Sauraur_010100007298, response regulator
- Sauraur_010100009966, capsular polysaccharide biosynthesis protein Cap5C
- Sauraur_010100001519, micrococcal nuclease A
- USA300HOU_0123, staphylococcal accessory regulator H1
- USA300HOU_1349, sensor histidine kinase
- lrgB (USA300HOU_0274), antiholin-like protein LrgB
- lrgA (USA300HOU_0273), murein hydrolase regulator LrgA
- Sauraur_010100003622, cell-wall hydrolase lytN
- USA300HOU_2339, transcriptional regulator TcaR
- USA300HOU_2034, accessory gene regulator protein C
- USA300HOU_2035, accessory gene regulator protein A
- USA300HOU_2033, accessory gene regulator protein D
- Sauraur_010100010926, MFS family major facilitator transporter
- Sauraur_010100005257, possible bifunctional GntR family transcriptional regulator/aminotransferase
- USA300HOU_2634, ornithine carbamoyltransferase
- USA300HOU_2635, arginine deiminase
- USA300HOU_2637, zinc metalloproteinase aureolysin
- Sauraur_010100009981, capsular polysaccharide biosynthesis protein CapE
- Sauraur_010100009986, capsular polysaccharide biosynthesis protein Cap5F
- splC (USA300HOU_1804), serine protease SplC
- USA300HOU_1268, thermonuclease
- splB (USA300HOU_1805), serine protease SplB
- splD (USA300HOU_1803), serine protease SplD
- Sauraur_010100004482, accessory gene regulator protein B
- stsP-stpH, S01 family glutamyl endopeptidase
- USA300HOU_0167, capsular polysaccharide biosynthesis protein Cap5E
- Sauraur_010100009991, capsular polysaccharide biosynthesis protein Cap5G
- USA300HOU_0165, capsular polysaccharide biosynthesis protein Cap5C
- splE (USA300HOU_1802), serine protease SplE
- Sauraur_010100000164, hypothetical protein
- splF (USA300HOU_1801), serine protease SplF
- USA300HOU_0168, capsular polysaccharide biosynthesis protein Cap5F
- Sauraur_010100006081, M23 family lysostaphin
- scdA (USA300HOU_0270), cell wall biosynthesis protein ScdA
- USA300HOU_0289, peptidoglycan hydrolase
- Sauraur_010100008755, MFS family major facilitator transporter
- Sauraur_010100009340, S1B family serine protease SplC
- USA300HOU_0689, hypothetical protein
- USA300HOU_nc0020
- USA300HOU_0115, major facilitator transporter
- USA300HOU_0119, transcription regulator GntR
- USA300HOU_0175, capsular polysaccharide biosynthesis protein Cap5M
- USA300HOU_0174, capsular polysaccharide biosynthesis protein Cap5L
- USA300HOU_0177, capsular polysaccharide biosynthesis protein Cap5O
- USA300HOU_0176, capsular polysaccharide biosynthesis protein Cap5N
- USA300HOU_0709, MarR family transcriptional regulator
- USA300HOU_0178, capsular polysaccharide biosynthesis protein Cap5P
- USA300HOU_0663, ABC transporter ATP-binding protein
- Sauraur_010100004467, accessory gene regulator protein A
- Sauraur_010100006416, capsular polysaccharide biosynthesis protein Cap5L
- USA300HOU_1178, C51 family D-Ala-D-Gly carboxypeptidase
- Sauraur_010100000069, UDP-glucose 4-epimerase
- agrB (USA300HOU_2032), accessory gene regulator protein B
- USA300HOU_0140, UDP-glucose 4-epimerase
- USA300HOU_0718, major facilitator transporter
- Sauraur_010100009335, peptidase S1 and S6 chymotrypsin/Hap
- USA300HOU_1099, alpha-hemolysin
- Sauraur_010100004477, accessory gene regulator protein D
- Sauraur_010100004472, accessory gene regulator protein C
- Sauraur_010100007303, sensor histidine kinase
- Sauraur_010100006426, capsular polysaccharide biosynthesis protein Cap5N
- USA300HOU_2248, hypothetical protein
- Sauraur_010100012414, murein hydrolase regulator LrgA
- Sauraur_010100006421, capsular polysaccharide biosynthesis protein Cap5M
- USA300HOU_0272, response regulator LytR
- USA300HOU_0271, sensor histidine kinase LytS
- Sauraur_010100012419, murein hydrolase regulator LrgB
- USA300HOU_1818, leukotoxin LukE
- Sauraur_010100012399, cell division and morphogenesis protein ScdA
- USA300HOU_1817, leukotoxin LukD
- Sauraur_010100006431, capsular polysaccharide biosynthesis protein Cap5O
- Sauraur_010100012404, sensor histidine kinase LytS
- Sauraur_010100006436, capsular polysaccharide biosynthesis protein Cap5P
- Sauraur_010100012409, response regulator LytR
- Sauraur_010100008800, possible MarR family transcriptional regulator
- Sauraur_010100009255, leukotoxin LukE
- USA300HOU_0996, glutamyl endopeptidase
- Sauraur_010100014695, M04 family aureolysin
- Sauraur_010100009956, capsular polysaccharide biosynthesis protein Cap5A
- USA300HOU_0163, capsular polysaccharide biosynthesis protein Cap5A
- Sauraur_010100005232, hypothetical protein
- Sauraur_010100013788, ABC superfamily ATP binding cassette transporter, ABC protein
